Sgca (MGI:MGI:894698)
Organism: Mus musculus
Type: Gene Ontology causal activity model

Annotated activities:
- Sgca acts causally upstream of or within membrane organization [author statement supported by traceable reference: PMID 12189167]
Other statements:
- Sgca (located in cell-cell junction (part of musculature)) [direct assay: PMID 19531352]
- Sgca (located in membrane raft (part of cell of skeletal muscle; part of skeletal musculature)) [direct assay: PMID 11259414]
- Sgca (located in plasma membrane (part of cardiac muscle cell)) [direct assay: PMID 10481911]
- Sgca (located in plasma membrane) [author statement supported by traceable reference: PMID 9196068]
- Sgca (located in sarcolemma (part of cell of skeletal muscle; part of skeletal muscle tissue)) [direct assay: PMID 10678176]
- Sgca (located in sarcolemma (part of cell of skeletal muscle; part of skeletal musculature)) [direct assay: PMID 11259414]
- Sgca (located in sarcolemma (part of musculature)) [direct assay: PMID 19531352]
- Sgca (located in sarcolemma (part of quadriceps femoris muscle; part of cell of skeletal muscle)) [direct assay: PMID 11115849]
- Sgca (located in sarcolemma) [direct assay: PMID 10481911]
- Sgca (part of dystroglycan complex) [direct assay: PMID 10678176]
- Sgca (part of sarcoglycan complex) [direct assay: PMID 16524571]